uroporphyrinogen decarboxylase (Uroporphyrinogen decarboxylase, hemE, UniProt P29680)

Organism: Escherichia coli K-12
EC: 4.1.1.37

Reactions catalysed:
Uroporphyrinogen III + 4 Hydrogen Ion => 4 Carbon dioxide + Coproporphyrinogen III
Uroporphyrinogen I + 4 Hydrogen Ion => 4 Carbon dioxide + Coproporphyrinogen I

Function:
Involved in uroporphyrinogen decarboxylase activity. Catalyzes the decarboxylation of four acetate groups of uroporphyrinogen-III to yield coproporphyrinogen-III.